Pathway: phospholipid metabolism
Organism: Photobacterium profundum (strain SS9)

Class: Lipid metabolism

Member: Phosphate acyltransferase, gene plsX (PBPRA1192), UniProt Q6LSX3, EC 2.3.1.274
  a fatty acyl-[ACP] + phosphate = an acyl phosphate + holo-[ACP] [RHEA:42292]
  Location: Cytoplasm
  Function: Catalyzes the reversible formation of acyl-phosphate (acyl-PO(4)) from acyl-[acyl-carrier-protein] (acyl-ACP). This enzyme utilizes acyl-ACP as fatty acyl donor, but not acyl-CoA.
  Evidence for the pathway: by sequence model
Member: Glycerol-3-phosphate acyltransferase, gene plsY (PBPRA0435), UniProt Q6LV09, EC 2.3.1.275
  an acyl phosphate + sn-glycerol 3-phosphate = a 1-acyl-sn-glycero-3-phosphate + phosphate [RHEA:34075]
  Location: Cell inner membrane; Multi-pass membrane protein
  Evidence for the pathway: by sequence model
